RALY (RNA binding protein, autoantigenic (hnRNP-associated with lethal yellow homolog (mouse)))
Signalling relations curated in SPIKE. Organism: Homo sapiens.

Upstream: ATM regulates (effect not stated) RALY by phosphorylation [Matsuoka 2007, PMID 17525332]
Interacts with: WDR62 (Y2H) [PMID 17145710]; TRIM13 (Y2H) [PMID 16169070]; PIK3CD (IP) [PMID 16713569]; PCBP1 (IP) [PMID 16713569]; SPG7 (IP) [PMID 16713569]